Regulon: GabR regulon
Species: Bordetella avium 197N
Database: RegPrecise 3
Biological process: Gamma-aminobutyrate utilization
Effector: Gamma-aminobutyric acid
Regulator family: GntR/MocR
Regulator locus tag: BAV2547, BAV2194, BAV0456
Regulog: GabR - Alcaligenaceae
Regulator type: Transcription factor
Size: 10 genes in 3 operons
Method: comparative genomics reconstruction; positions are relative to the first gene's start codon

Regulated operons:
- dppA-dppB-dppC-dppD-gabT2. Site: GTGGCAC-(17)-TTGGATC-(8)-GTACCAA at -356 (score 10.8). Genes: dppA (BAV2195): ABC-type peptide transporter, periplasmic oligopeptide-binding protein; dppB (BAV2196): ABC-type peptide transport system permease protein; dppC (BAV2197): ABC-type peptide transport system permease protein; dppD (BAV2198): ABC-type peptide transporter, ATP-binding protein; gabT2 (BAV2199): Gamma-aminobutyrate:alpha-ketoglutarate aminotransferase (EC 2.6.1.19).
- gabT-gabD. Site: TTGGTTC-(16)-GTGGTTC-(9)-GGGCCAT at -138 (score 11.8). Genes: gabT (BAV2548): Gamma-aminobutyrate:alpha-ketoglutarate aminotransferase (EC 2.6.1.19); gabD (BAV2549): Succinate-semialdehyde dehydrogenase [NADP+] (EC 1.2.1.16).
- argE-BAV0461-gabT3. Site: GTGGCTA-(16)-CTGGCTA-(9)-GGGCCAG at -89 (score 9.9). Genes: argE (BAV0460): Acetylornithine deacetylase (EC 3.5.1.16); BAV0461: aminoglycoside phosphotransferase; gabT3 (BAV0462): Gamma-aminobutyrate:alpha-ketoglutarate aminotransferase (EC 2.6.1.19).
